UMP biosynthesis via de novo pathway: steps and enzymes across species

Class: Pyrimidine metabolism. Curated in 912 organisms.

Members:
- Putative dihydroorotate dehydrogenase A (fumarate) (EC 1.3.98.1), 16 proteins: (S)-dihydroorotate + fumarate = orotate + succinate
- Dihydroorotate dehydrogenase A (fumarate) (EC 1.3.98.1), 12 proteins: (S)-dihydroorotate + fumarate = orotate + succinate
- Dihydroorotate dehydrogenase (fumarate) (EC 1.3.98.1), 9 proteins: (S)-dihydroorotate + fumarate = orotate + succinate
- Probable dihydroorotate dehydrogenase A (fumarate) (EC 1.3.98.1), 3 proteins: (S)-dihydroorotate + fumarate = orotate + succinate
- Dihydroorotate dehydrogenase (EC 1.3.-.-), 1 protein: (S)-dihydroorotate + A = orotate + AH2

Sub-pathway: (S)-dihydroorotate from bicarbonate
Step 1 of 3:
- Carbamoyl phosphate synthase large chain (EC 6.3.4.16, 6.3.5.5), 233 proteins: hydrogencarbonate + L-glutamine + 2 ATP + H2O = carbamoyl phosphate + L-glutamate + 2 ADP + phosphate + 2 H(+); hydrogencarbonate + NH4(+) + 2 ATP = carbamoyl phosphate + 2 ADP + phosphate + 2 H(+)
- Carbamoyl phosphate synthase small chain (EC 6.3.5.5), 172 proteins: hydrogencarbonate + L-glutamine + 2 ATP + H2O = carbamoyl phosphate + L-glutamate + 2 ADP + phosphate + 2 H(+); L-glutamine + H2O = L-glutamate + NH4(+)
- Carbamoyl phosphate synthase pyrimidine-specific large chain (EC 6.3.4.16, 6.3.5.5), 4 proteins: hydrogencarbonate + L-glutamine + 2 ATP + H2O = carbamoyl phosphate + L-glutamate + 2 ADP + phosphate + 2 H(+); hydrogencarbonate + NH4(+) + 2 ATP = carbamoyl phosphate + 2 ADP + phosphate + 2 H(+)
- Multifunctional protein CAD (EC 6.3.5.5, 3.5.1.2, 6.3.4.16, 2.1.3.2, 3.5.2.3), 4 proteins: hydrogencarbonate + L-glutamine + 2 ATP + H2O = carbamoyl phosphate + L-glutamate + 2 ADP + phosphate + 2 H(+); L-glutamine + H2O = L-glutamate + NH4(+); hydrogencarbonate + NH4(+) + 2 ATP = carbamoyl phosphate + 2 ADP + phosphate + 2 H(+); carbamoyl phosphate + L-aspartate = N-carbamoyl-L-aspartate + phosphate + H(+); (S)-dihydroorotate + H2O = N-carbamoyl-L-aspartate + H(+)
- Carbamoyl phosphate synthase large chain, N-terminal section (EC 6.3.4.16, 6.3.5.5), 3 proteins: hydrogencarbonate + L-glutamine + 2 ATP + H2O = carbamoyl phosphate + L-glutamate + 2 ADP + phosphate + 2 H(+); hydrogencarbonate + NH4(+) + 2 ATP = carbamoyl phosphate + 2 ADP + phosphate + 2 H(+)
- Carbamoyl phosphate synthase large chain, C-terminal section (EC 6.3.4.16, 6.3.5.5), 3 proteins: hydrogencarbonate + L-glutamine + 2 ATP + H2O = carbamoyl phosphate + L-glutamate + 2 ADP + phosphate + 2 H(+); hydrogencarbonate + NH4(+) + 2 ATP = carbamoyl phosphate + 2 ADP + phosphate + 2 H(+)
- Carbamoyl phosphate synthase pyrimidine-specific small chain (EC 6.3.5.5), 3 proteins: hydrogencarbonate + L-glutamine + 2 ATP + H2O = carbamoyl phosphate + L-glutamate + 2 ADP + phosphate + 2 H(+); L-glutamine + H2O = L-glutamate + NH4(+)
- Carbamoyl phosphate synthase small chain, chloroplastic (EC 6.3.5.5), 2 proteins: hydrogencarbonate + L-glutamine + 2 ATP + H2O = carbamoyl phosphate + L-glutamate + 2 ADP + phosphate + 2 H(+); L-glutamine + H2O = L-glutamate + NH4(+)
- Multifunctional protein pyrABCN (EC 6.3.5.5, 3.5.1.2, 6.3.4.16, 2.1.3.2), 1 protein: hydrogencarbonate + L-glutamine + 2 ATP + H2O = carbamoyl phosphate + L-glutamate + 2 ADP + phosphate + 2 H(+); L-glutamine + H2O = L-glutamate + NH4(+); hydrogencarbonate + NH4(+) + 2 ATP = carbamoyl phosphate + 2 ADP + phosphate + 2 H(+); carbamoyl phosphate + L-aspartate = N-carbamoyl-L-aspartate + phosphate + H(+)
- Multifunctional protein pyr-1 (EC 6.3.5.5, 3.5.1.2, 6.3.4.16, 2.1.3.2, 3.5.2.3), 1 protein: hydrogencarbonate + L-glutamine + 2 ATP + H2O = carbamoyl phosphate + L-glutamate + 2 ADP + phosphate + 2 H(+); L-glutamine + H2O = L-glutamate + NH4(+); hydrogencarbonate + NH4(+) + 2 ATP = carbamoyl phosphate + 2 ADP + phosphate + 2 H(+); carbamoyl phosphate + L-aspartate = N-carbamoyl-L-aspartate + phosphate + H(+); (S)-dihydroorotate + H2O = N-carbamoyl-L-aspartate + H(+)
- Multifunctional protein pyr1-3 (EC 6.3.5.5, 3.5.1.2, 6.3.4.16, 2.1.3.2, 3.5.2.3), 1 protein: hydrogencarbonate + L-glutamine + 2 ATP + H2O = carbamoyl phosphate + L-glutamate + 2 ADP + phosphate + 2 H(+); L-glutamine + H2O = L-glutamate + NH4(+); hydrogencarbonate + NH4(+) + 2 ATP = carbamoyl phosphate + 2 ADP + phosphate + 2 H(+); carbamoyl phosphate + L-aspartate = N-carbamoyl-L-aspartate + phosphate + H(+); (S)-dihydroorotate + H2O = N-carbamoyl-L-aspartate + H(+)
- Multifunctional protein r (EC 6.3.5.5, 3.5.1.2, 6.3.4.16, 2.1.3.2, 3.5.2.3), 1 protein: hydrogencarbonate + L-glutamine + 2 ATP + H2O = carbamoyl phosphate + L-glutamate + 2 ADP + phosphate + 2 H(+); L-glutamine + H2O = L-glutamate + NH4(+); hydrogencarbonate + NH4(+) + 2 ATP = carbamoyl phosphate + 2 ADP + phosphate + 2 H(+); carbamoyl phosphate + L-aspartate = N-carbamoyl-L-aspartate + phosphate + H(+); (S)-dihydroorotate + H2O = N-carbamoyl-L-aspartate + H(+)
- Multifunctional protein pyr-3 (EC 6.3.5.5, 3.5.1.2, 6.3.4.16, 2.1.3.2), 1 protein: hydrogencarbonate + L-glutamine + 2 ATP + H2O = carbamoyl phosphate + L-glutamate + 2 ADP + phosphate + 2 H(+); L-glutamine + H2O = L-glutamate + NH4(+); hydrogencarbonate + NH4(+) + 2 ATP = carbamoyl phosphate + 2 ADP + phosphate + 2 H(+); carbamoyl phosphate + L-aspartate = N-carbamoyl-L-aspartate + phosphate + H(+)
- Multifunctional protein ura1 (EC 6.3.5.5, 3.5.1.2, 6.3.4.16, 2.1.3.2), 1 protein: hydrogencarbonate + L-glutamine + 2 ATP + H2O = carbamoyl phosphate + L-glutamate + 2 ADP + phosphate + 2 H(+); L-glutamine + H2O = L-glutamate + NH4(+); hydrogencarbonate + NH4(+) + 2 ATP = carbamoyl phosphate + 2 ADP + phosphate + 2 H(+); carbamoyl phosphate + L-aspartate = N-carbamoyl-L-aspartate + phosphate + H(+)
- Multifunctional protein URA2 (EC 6.3.5.5, 3.5.1.2, 6.3.4.16, 2.1.3.2), 1 protein: hydrogencarbonate + L-glutamine + 2 ATP + H2O = carbamoyl phosphate + L-glutamate + 2 ADP + phosphate + 2 H(+); L-glutamine + H2O = L-glutamate + NH4(+); hydrogencarbonate + NH4(+) + 2 ATP = carbamoyl phosphate + 2 ADP + phosphate + 2 H(+); carbamoyl phosphate + L-aspartate = N-carbamoyl-L-aspartate + phosphate + H(+)
Step 2 of 3:
- Aspartate carbamoyltransferase catalytic subunit (EC 2.1.3.2), 695 proteins: carbamoyl phosphate + L-aspartate = N-carbamoyl-L-aspartate + phosphate + H(+)
- Multifunctional protein CAD (EC 6.3.5.5, 3.5.1.2, 6.3.4.16, 2.1.3.2, 3.5.2.3), 4 proteins: hydrogencarbonate + L-glutamine + 2 ATP + H2O = carbamoyl phosphate + L-glutamate + 2 ADP + phosphate + 2 H(+); L-glutamine + H2O = L-glutamate + NH4(+); hydrogencarbonate + NH4(+) + 2 ATP = carbamoyl phosphate + 2 ADP + phosphate + 2 H(+); carbamoyl phosphate + L-aspartate = N-carbamoyl-L-aspartate + phosphate + H(+); (S)-dihydroorotate + H2O = N-carbamoyl-L-aspartate + H(+)
- Aspartate carbamoyltransferase, chloroplastic (EC 2.1.3.2), 2 proteins: carbamoyl phosphate + L-aspartate = N-carbamoyl-L-aspartate + phosphate + H(+)
- Protein PyrBI (EC 2.1.3.2), 2 proteins: carbamoyl phosphate + L-aspartate = N-carbamoyl-L-aspartate + phosphate + H(+)
- Multifunctional protein pyrABCN (EC 6.3.5.5, 3.5.1.2, 6.3.4.16, 2.1.3.2), 1 protein: hydrogencarbonate + L-glutamine + 2 ATP + H2O = carbamoyl phosphate + L-glutamate + 2 ADP + phosphate + 2 H(+); L-glutamine + H2O = L-glutamate + NH4(+); hydrogencarbonate + NH4(+) + 2 ATP = carbamoyl phosphate + 2 ADP + phosphate + 2 H(+); carbamoyl phosphate + L-aspartate = N-carbamoyl-L-aspartate + phosphate + H(+)
- Multifunctional protein pyr-1 (EC 6.3.5.5, 3.5.1.2, 6.3.4.16, 2.1.3.2, 3.5.2.3), 1 protein: hydrogencarbonate + L-glutamine + 2 ATP + H2O = carbamoyl phosphate + L-glutamate + 2 ADP + phosphate + 2 H(+); L-glutamine + H2O = L-glutamate + NH4(+); hydrogencarbonate + NH4(+) + 2 ATP = carbamoyl phosphate + 2 ADP + phosphate + 2 H(+); carbamoyl phosphate + L-aspartate = N-carbamoyl-L-aspartate + phosphate + H(+); (S)-dihydroorotate + H2O = N-carbamoyl-L-aspartate + H(+)
- Multifunctional protein pyr1-3 (EC 6.3.5.5, 3.5.1.2, 6.3.4.16, 2.1.3.2, 3.5.2.3), 1 protein: hydrogencarbonate + L-glutamine + 2 ATP + H2O = carbamoyl phosphate + L-glutamate + 2 ADP + phosphate + 2 H(+); L-glutamine + H2O = L-glutamate + NH4(+); hydrogencarbonate + NH4(+) + 2 ATP = carbamoyl phosphate + 2 ADP + phosphate + 2 H(+); carbamoyl phosphate + L-aspartate = N-carbamoyl-L-aspartate + phosphate + H(+); (S)-dihydroorotate + H2O = N-carbamoyl-L-aspartate + H(+)
- Multifunctional protein r (EC 6.3.5.5, 3.5.1.2, 6.3.4.16, 2.1.3.2, 3.5.2.3), 1 protein: hydrogencarbonate + L-glutamine + 2 ATP + H2O = carbamoyl phosphate + L-glutamate + 2 ADP + phosphate + 2 H(+); L-glutamine + H2O = L-glutamate + NH4(+); hydrogencarbonate + NH4(+) + 2 ATP = carbamoyl phosphate + 2 ADP + phosphate + 2 H(+); carbamoyl phosphate + L-aspartate = N-carbamoyl-L-aspartate + phosphate + H(+); (S)-dihydroorotate + H2O = N-carbamoyl-L-aspartate + H(+)
- Multifunctional protein pyr-3 (EC 6.3.5.5, 3.5.1.2, 6.3.4.16, 2.1.3.2), 1 protein: hydrogencarbonate + L-glutamine + 2 ATP + H2O = carbamoyl phosphate + L-glutamate + 2 ADP + phosphate + 2 H(+); L-glutamine + H2O = L-glutamate + NH4(+); hydrogencarbonate + NH4(+) + 2 ATP = carbamoyl phosphate + 2 ADP + phosphate + 2 H(+); carbamoyl phosphate + L-aspartate = N-carbamoyl-L-aspartate + phosphate + H(+)
- Multifunctional protein ura1 (EC 6.3.5.5, 3.5.1.2, 6.3.4.16, 2.1.3.2), 1 protein: hydrogencarbonate + L-glutamine + 2 ATP + H2O = carbamoyl phosphate + L-glutamate + 2 ADP + phosphate + 2 H(+); L-glutamine + H2O = L-glutamate + NH4(+); hydrogencarbonate + NH4(+) + 2 ATP = carbamoyl phosphate + 2 ADP + phosphate + 2 H(+); carbamoyl phosphate + L-aspartate = N-carbamoyl-L-aspartate + phosphate + H(+)
- Multifunctional protein URA2 (EC 6.3.5.5, 3.5.1.2, 6.3.4.16, 2.1.3.2), 1 protein: hydrogencarbonate + L-glutamine + 2 ATP + H2O = carbamoyl phosphate + L-glutamate + 2 ADP + phosphate + 2 H(+); L-glutamine + H2O = L-glutamate + NH4(+); hydrogencarbonate + NH4(+) + 2 ATP = carbamoyl phosphate + 2 ADP + phosphate + 2 H(+); carbamoyl phosphate + L-aspartate = N-carbamoyl-L-aspartate + phosphate + H(+)
- Aspartate carbamoyltransferase 1, chloroplastic (EC 2.1.3.2), 1 protein: carbamoyl phosphate + L-aspartate = N-carbamoyl-L-aspartate + phosphate + H(+)
- Aspartate carbamoyltransferase 2, chloroplastic (EC 2.1.3.2), 1 protein: carbamoyl phosphate + L-aspartate = N-carbamoyl-L-aspartate + phosphate + H(+)
- Aspartate carbamoyltransferase 3, chloroplastic (EC 2.1.3.2), 1 protein: carbamoyl phosphate + L-aspartate = N-carbamoyl-L-aspartate + phosphate + H(+)
- Aspartate carbamoyltransferase catalytic subunit 1 (EC 2.1.3.2), 1 protein: carbamoyl phosphate + L-aspartate = N-carbamoyl-L-aspartate + phosphate + H(+)
- Aspartate carbamoyltransferase catalytic subunit 2 (EC 2.1.3.2), 1 protein: carbamoyl phosphate + L-aspartate = N-carbamoyl-L-aspartate + phosphate + H(+)
- Aspartate carbamoyltransferase catalytic subunit 3 (EC 2.1.3.2), 1 protein: carbamoyl phosphate + L-aspartate = N-carbamoyl-L-aspartate + phosphate + H(+)
Step 3 of 3:
- Dihydroorotase (EC 3.5.2.3), 332 proteins: (S)-dihydroorotate + H2O = N-carbamoyl-L-aspartate + H(+)
- Multifunctional protein CAD (EC 6.3.5.5, 3.5.1.2, 6.3.4.16, 2.1.3.2, 3.5.2.3), 4 proteins: hydrogencarbonate + L-glutamine + 2 ATP + H2O = carbamoyl phosphate + L-glutamate + 2 ADP + phosphate + 2 H(+); L-glutamine + H2O = L-glutamate + NH4(+); hydrogencarbonate + NH4(+) + 2 ATP = carbamoyl phosphate + 2 ADP + phosphate + 2 H(+); carbamoyl phosphate + L-aspartate = N-carbamoyl-L-aspartate + phosphate + H(+); (S)-dihydroorotate + H2O = N-carbamoyl-L-aspartate + H(+)
- Dihydroorotase, mitochondrial (EC 3.5.2.3), 2 proteins: (S)-dihydroorotate + H2O = N-carbamoyl-L-aspartate + H(+)
- Putative dihydroorotase (EC 3.5.2.3), 2 proteins: (S)-dihydroorotate + H2O = N-carbamoyl-L-aspartate + H(+)
- Multifunctional protein pyr-1 (EC 6.3.5.5, 3.5.1.2, 6.3.4.16, 2.1.3.2, 3.5.2.3), 1 protein: hydrogencarbonate + L-glutamine + 2 ATP + H2O = carbamoyl phosphate + L-glutamate + 2 ADP + phosphate + 2 H(+); L-glutamine + H2O = L-glutamate + NH4(+); hydrogencarbonate + NH4(+) + 2 ATP = carbamoyl phosphate + 2 ADP + phosphate + 2 H(+); carbamoyl phosphate + L-aspartate = N-carbamoyl-L-aspartate + phosphate + H(+); (S)-dihydroorotate + H2O = N-carbamoyl-L-aspartate + H(+)
- Multifunctional protein pyr1-3 (EC 6.3.5.5, 3.5.1.2, 6.3.4.16, 2.1.3.2, 3.5.2.3), 1 protein: hydrogencarbonate + L-glutamine + 2 ATP + H2O = carbamoyl phosphate + L-glutamate + 2 ADP + phosphate + 2 H(+); L-glutamine + H2O = L-glutamate + NH4(+); hydrogencarbonate + NH4(+) + 2 ATP = carbamoyl phosphate + 2 ADP + phosphate + 2 H(+); carbamoyl phosphate + L-aspartate = N-carbamoyl-L-aspartate + phosphate + H(+); (S)-dihydroorotate + H2O = N-carbamoyl-L-aspartate + H(+)
- Multifunctional protein r (EC 6.3.5.5, 3.5.1.2, 6.3.4.16, 2.1.3.2, 3.5.2.3), 1 protein: hydrogencarbonate + L-glutamine + 2 ATP + H2O = carbamoyl phosphate + L-glutamate + 2 ADP + phosphate + 2 H(+); L-glutamine + H2O = L-glutamate + NH4(+); hydrogencarbonate + NH4(+) + 2 ATP = carbamoyl phosphate + 2 ADP + phosphate + 2 H(+); carbamoyl phosphate + L-aspartate = N-carbamoyl-L-aspartate + phosphate + H(+); (S)-dihydroorotate + H2O = N-carbamoyl-L-aspartate + H(+)
- Probable dihydroorotase (EC 3.5.2.3), 1 protein: (S)-dihydroorotate + H2O = N-carbamoyl-L-aspartate + H(+)

Sub-pathway: orotate from (S)-dihydroorotate (NAD(+) route)
Step 1 of 1:
- Dihydroorotate dehydrogenase B (NAD(+)), catalytic subunit (EC 1.3.1.14), 98 proteins: (S)-dihydroorotate + NAD(+) = orotate + NADH + H(+)
- Dihydroorotate dehydrogenase B (NAD(+)), electron transfer subunit, 47 proteins
- Probable dihydroorotate dehydrogenase B (NAD(+)), electron transfer subunit, 15 proteins
- Putative dihydroorotate dehydrogenase B (NAD(+)), electron transfer subunit, 2 proteins

Sub-pathway: orotate from (S)-dihydroorotate (quinone route)
Step 1 of 1:
- Dihydroorotate dehydrogenase (quinone) (EC 1.3.5.2), 376 proteins: (S)-dihydroorotate + a quinone = orotate + a quinol
- Dihydroorotate dehydrogenase (quinone), mitochondrial (EC 1.3.5.2), 17 proteins: (S)-dihydroorotate + a quinone = orotate + a quinol

Sub-pathway: UMP from orotate
Step 1 of 2:
- Orotate phosphoribosyltransferase (EC 2.4.2.10), 453 proteins: orotidine 5'-phosphate + diphosphate = orotate + 5-phospho-alpha-D-ribose 1-diphosphate
- Uridine 5'-monophosphate synthase (EC 2.4.2.10, 4.1.1.23), 12 proteins: orotidine 5'-phosphate + diphosphate = orotate + 5-phospho-alpha-D-ribose 1-diphosphate; orotidine 5'-phosphate + H(+) = UMP + CO2
- Orotate phosphoribosyltransferase 1 (EC 2.4.2.10), 2 proteins: orotidine 5'-phosphate + diphosphate = orotate + 5-phospho-alpha-D-ribose 1-diphosphate
- Orotate phosphoribosyltransferase 2 (EC 2.4.2.10), 2 proteins: orotidine 5'-phosphate + diphosphate = orotate + 5-phospho-alpha-D-ribose 1-diphosphate
- Bifunctional enzyme PyrF/PyrE (EC 4.1.1.23, 2.4.2.10), 1 protein: orotidine 5'-phosphate + H(+) = UMP + CO2; orotidine 5'-phosphate + diphosphate = orotate + 5-phospho-alpha-D-ribose 1-diphosphate
- Orotate phosphoribosyltransferase (EC 2.4.2.10, 2.4.2.9), 1 protein: orotidine 5'-phosphate + diphosphate = orotate + 5-phospho-alpha-D-ribose 1-diphosphate; UMP + diphosphate = 5-phospho-alpha-D-ribose 1-diphosphate + uracil
Step 2 of 2:
- Orotidine 5'-phosphate decarboxylase (EC 4.1.1.23), 567 proteins: orotidine 5'-phosphate + H(+) = UMP + CO2
- Uridine 5'-monophosphate synthase (EC 2.4.2.10, 4.1.1.23), 12 proteins: orotidine 5'-phosphate + diphosphate = orotate + 5-phospho-alpha-D-ribose 1-diphosphate; orotidine 5'-phosphate + H(+) = UMP + CO2
- Bifunctional enzyme PyrF/PyrE (EC 4.1.1.23, 2.4.2.10), 1 protein: orotidine 5'-phosphate + H(+) = UMP + CO2; orotidine 5'-phosphate + diphosphate = orotate + 5-phospho-alpha-D-ribose 1-diphosphate
